WDR12 (Homo sapiens): relations recorded in Comparative Toxicogenomics Database
Pathway Commons computed the links between genes from records about chemicals. Many just mean that two genes share a chemical or a treatment in the cited papers.

WDR12 has its expression controlled by FGF2 [PMID 37664457].
WDR12 is affected by (-)-epigallocatechin 3-gallate [PMID 22079256]; 17beta-estradiol [PMID 31614463]; 2-methylcholine [PMID 21179406]; Arsenic Trioxide [PMID 15725085]; CGP 52608 [PMID 28238834]; FR900359 [PMID 37730182]; Rosiglitazone [PMID 25572481]; aflatoxin B1 [PMID 27153756]; all-trans-retinoic acid [PMID 23724009, 33167477]; alpha phellandrene [PMID 25075043]; benzatropine [PMID 34122009]; bis(2-ethylhexyl) phthalate [PMID 31163220]; bisphenol A [PMID 25047013, 28196854, 32145629, 37567409]; clozapine [PMID 34122009]; cobalt dichloride [PMID 19320972]; dicrotophos [PMID 28302478]; diethylstilbestrol [PMID 36621641]; enzalutamide [PMID 30940724]; ethyl methanesulfonate [PMID 23649840]; haloperidol [PMID 34122009]; hydrogen peroxide [PMID 20044591]; ivermectin [PMID 32959892]; methyl methanesulfonate [PMID 23649840]; methylmercury chloride [PMID 28001369]; paracetamol [PMID 21420995, 33387578].
WDR12 is affected by phenobarbital [PMID 19159669]; picoxystrobin [PMID 33512557]; potassium chromate [PMID 22079256]; quercetin [PMID 21632981]; sunitinib [PMID 31533062]; testosterone [PMID 33359661]; valproic acid [PMID 19101580, 25979313, 29154799].
WDR12 is in a complex with RORA.